Organism: Verminephrobacter eiseniae (strain EF01-2)

Member: Phosphate acyltransferase, gene plsX (Veis_3253), UniProt A1WMX6, EC 2.3.1.274
  a fatty acyl-[ACP] + phosphate = an acyl phosphate + holo-[ACP] [RHEA:42292]
  Location: Cytoplasm
  Evidence for the pathway: by sequence model

Pathway: phospholipid metabolism (lipid metabolism) in Verminephrobacter eiseniae (strain EF01-2).
